Causal activity model. Organism: Homo sapiens.

1. glycosylceramide flippase activity, enabled by ABCB1 [PMID 8898203]
   beta-D-glucosyl-N-acylsphingosine (located in cytoplasmic side of cis-Golgi network membrane) => beta-D-glucosyl-N-acylsphingosine (located in lumenal side of cis-Golgi network membrane) [PMID 34597626]
   occurs in: cis-Golgi network membrane [PMID 34597626]
   part of: ganglioside biosynthetic process [PMID 34597626]

Gene products: ABCB1

Model: SL biosynthesis: Glucosylceramide transport in CGN enabled by ABCB1 (Human)